ADP-L-glycero-beta-D-manno-heptose biosynthesis in Ectopseudomonas mendocina (strain ymp) (Pseudomonas mendocina)

Class: Nucleotide-sugar biosynthesis

Sub-pathway: ADP-L-glycero-beta-D-manno-heptose from D-glycero-beta-D-manno-heptose 7-phosphate
Step 1 of 4: Bifunctional protein HldE, gene hldE (Pmen_0597), UniProt A4XPU9, EC 2.7.1.167, 2.7.7.70
  D-glycero-beta-D-manno-heptose 7-phosphate + ATP = D-glycero-beta-D-manno-heptose 1,7-bisphosphate + ADP + H(+) [RHEA:27473]
  D-glycero-beta-D-manno-heptose 1-phosphate + ATP + H(+) = ADP-D-glycero-beta-D-manno-heptose + diphosphate [RHEA:27465]
  Function: Catalyzes the phosphorylation of D-glycero-D-manno-heptose 7-phosphate at the C-1 position to selectively form D-glycero-beta-D-manno-heptose-1,7-bisphosphate.
  Function: Catalyzes the ADP transfer from ATP to D-glycero-beta-D-manno-heptose 1-phosphate, yielding ADP-D-glycero-beta-D-manno-heptose.
  Evidence for the pathway: by sequence model
Step 3 of 4: Bifunctional protein HldE, gene hldE (Pmen_0597), UniProt A4XPU9, EC 2.7.1.167, 2.7.7.70
  D-glycero-beta-D-manno-heptose 7-phosphate + ATP = D-glycero-beta-D-manno-heptose 1,7-bisphosphate + ADP + H(+) [RHEA:27473]
  D-glycero-beta-D-manno-heptose 1-phosphate + ATP + H(+) = ADP-D-glycero-beta-D-manno-heptose + diphosphate [RHEA:27465]
  Function: Catalyzes the phosphorylation of D-glycero-D-manno-heptose 7-phosphate at the C-1 position to selectively form D-glycero-beta-D-manno-heptose-1,7-bisphosphate.
  Function: Catalyzes the ADP transfer from ATP to D-glycero-beta-D-manno-heptose 1-phosphate, yielding ADP-D-glycero-beta-D-manno-heptose.
  Evidence for the pathway: by sequence model
